Organism: Homo sapiens
Source: CORUM
Cell line: HEK293 cells
Purification: coimmunoprecipitation
Reference: PMID 15689355

Subunits (2):
- CRX (cone-rod homeobox): Cone-rod homeobox protein
- NR2E3 (nuclear receptor subfamily 2 group E member 3): Photoreceptor-specific nuclear receptor

Complex: CRX-NR2E3 complex
Functions: DNA-templated transcription; visual perception
Disease: Mutations in Nr2e3 result in syndromes characterized by excess blue cones and loss of rods: enhanced S-cone syndrome (ESCS) (PMID: 15689355) .
